EC 4.4.1.1: cystathionine gamma-lyase (BRENDA) (part 9 of 9)
Reaction: 2-aminobut-2-enoate = 2-iminobutanoate

Application (continued):
- synthesis (effective in metabolism of Se compounds); Mus musculus [Okuno 2005]

Names used:
- AFUA_8G04340; Aspergillus fumigatus [El-Sayed 2015a]
- C-S-lyase; Rhodopseudomonas palustris [Bai 2008b]
- C-S-lyase1; Rhodopseudomonas palustris [Bai 2008b]
- C-S-lyase2; Rhodopseudomonas palustris [Bai 2008b]
- C-S-lyase3; Rhodopseudomonas palustris [Bai 2008b]
- C-S-lyase4; Rhodopseudomonas palustris [Bai 2008b]
- cgl; Aspergillus nidulans, Limosilactobacillus reuteri, Saccharomyces cerevisiae, Lacticaseibacillus casei, Rattus norvegicus, Homo sapiens, Leishmania mexicana, Leishmania major, Aspergillus fumigatus [Wrobel 2008, Lo 2009, Farsi 2009, Irmler 2009, Xia 2009, Lee 2009b, Hopwood 2014, Giordana 2014, El-Sayed 2015a]
- cgl (CGL variant S403 and I403, polymorphic variants at amino acid residues 403); Homo sapiens [Zhu 2008]
- CGL like protein; Xanthomonas oryzae pv. oryzae [Ngo 2008]
- CS-LIKE; Arabidopsis thaliana [Alvarez 2009]
- CSE; Mus musculus, Rattus norvegicus, Oncorhynchus mykiss, Danio rerio, Sus scrofa, Homo sapiens, Oryctolagus cuniculus, Escherichia coli, Cerebratulus marginatus [Ishii 2004, Yang 2004, Siebert 2008, Olson 2008, Perry 2009, Feng 2009, Wang 2008, Bucci 2008, Monjok 2008, Kaneko 2009, Sun 2009, Linden 2008, Webb 2008, Tripatara 2008, Wu 2009, Kulkarni 2009, Lee 2008, Patel 2009, Yang 2008, Xu 2008, Li 2008b, Cao 2010, Chang 2010, Li 2010, Bauer 2010]
- CSE; further papers [Mancardi 2009, Zhu 2010, Zhong 2009, Ohia 2010, Martin 2010, Tripatara 2009, Li 2009, Nishimura 2009, Chiku 2009, Singh 2009, Elsey 2010, Wang 2009, Stipanuk 2010, Huang 2009, Gadalla 2010, Srilatha 2009, Kang 2009, Perna 2009, Tyagi 2010, Opere 2009, Fang 2009, d’Emmanuele di Villa Bianca 2009, Taniguchi 2009, Lee 2014, Asimakopoulou 2013]
- CSE; further papers [Manna 2014, Chernyshev 2014, Araki 2023]
- CSE (H2S-synthesizing enzyme); Rattus norvegicus [Chen 2009]
- CSEgamma; Homo sapiens, Mus musculus [Leucker 2017]
- CTH; Homo sapiens, Mus musculus, Rattus norvegicus, Gymnopilus dilepis [Kraus 2009, Kandil 2010, Leucker 2017, Yao 2022]
- cth2; Gymnopilus dilepis [Yao 2022]
- CTT; Saccharomyces cerevisiae [Yamagata 2004]
- cystathionase; Homo sapiens [Perna 2009, Lee 2009b]
- cystathionine beta/gamma-lyase; Lacticaseibacillus casei [Irmler 2009]
- cystathionine gamma lyase; Rattus norvegicus, Homo sapiens, Mus musculus, Escherichia coli [Feng 2009, Bucci 2008, Li 2008b, Bauer 2010, Tyagi 2010, Asimakopoulou 2013]
- cystathionine gamma-lyase; Rattus norvegicus, Mus musculus, Saccharomyces cerevisiae, Lactococcus lactis, Limosilactobacillus fermentum, Limosilactobacillus reuteri, Geotrichum candidum, Ambystoma tigrinum, Oncorhynchus mykiss, Danio rerio, Aspergillus nidulans, Homo sapiens, Sus scrofa, Oryctolagus cuniculus [Chen 2007, Akahoshi 2006, Gente 2007, Pong 2007, Olson 2008, Perry 2009, Wrobel 2008, Li 2008a, Hiraishi 2008, Monjok 2008, Lo 2009, Sun 2009, Webb 2008, Tripatara 2008, Wu 2009, Kulkarni 2009, Tamizhselvi 2008, Patel 2009, Yang 2008, Xu 2008]
- cystathionine gamma-lyase-like protein; Xanthomonas oryzae pv. oryzae [Ngo 2008]
- cystathionine-gamma-lyase; Rattus norvegicus, Mus musculus, Homo sapiens, Sus scrofa [Yanfei 2006, Diwakar 2007, Siebert 2008, Wang 2008, Chen 2009, Kaneko 2009, Linden 2008, Lee 2008, Zhong 2009, Ohia 2010, Martin 2010, Li 2009, Nishimura 2009, Wang 2009, Huang 2009, Lee 2009b, Kandil 2010]
- cysteine desulfhydrase; Cereibacter sphaeroides, Rhodopseudomonas palustris, Mus musculus, Homo sapiens, Rattus norvegicus, Corynebacterium ammoniagenes, Sus scrofa [Bai 2008a, Bai 2008b, Zhu 2010, Chiku 2009, Elsey 2010, Lee 2009a, Opere 2009, Fang 2009, Taniguchi 2009]
- DES1; Arabidopsis thaliana [Alvarez 2009]
- gamma-CTLase; Saccharomyces cerevisiae [Hiraishi 2008]
- gamma-cystathionase; Mus musculus, Homo sapiens, Neurospora crassa [Diwakar 2007, Reveal 2012]
- hCSE; Homo sapiens [Sun 2009]
- human cystathionine-gamma-lyase (pyridoxal-5'-phosphate (PLP)-dependent enzyme); Homo sapiens [Zhu 2008]
- L-Cys desulfhydrase; Arabidopsis thaliana [Alvarez 2009]
- L-cysteine desulfhydrase; Arabidopsis thaliana [Alvarez 2009]
- L-cysteine desulphydrase; Brassica napus [Bloem 2004]
- L-cysteine-desulfhydrase; Cutaneotrichosporon jirovecii [Hassan 2007]
- LCD; Brassica napus, Arabidopsis thaliana [Bloem 2004, Jin 2011]
- TGME49_112930; Toxoplasma gondii [Maresi 2018]
- XometC; Xanthomonas oryzae pv. oryzae [Ngo 2008]
- yCGL; Saccharomyces cerevisiae [Hopwood 2014]

Organism:
- Northern Chinese Han population; Homo sapiens [Li 2008a]

References:
[Yamagata 2004] Yamagata, S.; Akamatsu, T.; Iwama, T. Immobilization of Saccharomyces cerevisiae cystathionine gamma-lyase and application of the product to cystathionine synthesis (2004), Appl. Environ. Microbiol., 70, 3766-3768.
[Ishii 2004] Ishii, I.; Akahoshi, N.; Yu, X.N.; Kobayashi, Y.; Namekata, K.; Komaki, G.; Kimura, H. Murine cystathionine gamma-lyase: complete cDNA and genomic sequences, promoter activity, tissue distribution and developmental expression (2004), Biochem. J., 381, 113-123.
[Okuno 2005] Okuno, T.; Motobayashi, S.; Ueno, H.; Nakamuro, K. Identification of mouse selenomethionine alpha,gamma-elimination enzyme: cystathionine gamma-lyase catalyzes its reaction to generate methylselenol (2005), Biol. Trace Elem. Res., 108, 245-257.
[Yang 2004] Yang, G.; Cao, K.; Wu, L.; Wang, R. Cystathionine gamma-lyase overexpression inhibits cell proliferation via a H2S-dependent modulation of ERK1/2 phosphorylation and p21Cip/WAK-1 (2004), J. Biol. Chem., 279, 49199-49205.
[Bloem 2004] Bloem, E.; Riemenschneider, A.; Volker, J.; Papenbrock, J.; Schmidt, A.; Salac, I.; Haneklaus, S.; Schnug, E. Sulphur supply and infection with Pyrenopeziza brassicae influence L-cysteine desulphydrase activity in Brassica napus L (2004), J. Exp. Bot., 55, 2305-2312.
[Chen 2007] Chen, C.; Xin, H.; Zhu, Y. Hydrogen sulfide: third gaseous transmitter, but with great pharmacological potential (2007), Acta Pharmacol. Sin., 28, 1709-1716.
[Hassan 2007] Hassan, S.S.; el-Baz, A.F.; Abd-Rabboh, H.S. A novel potentiometric biosensor for selective L-cysteine determination using L-cysteine-desulfhydrase producing Trichosporon jirovecii yeast cells coupled with sulfide electrode (2007), Anal. Chim. Acta, 602, 108-113.
[Yanfei 2006] Yanfei, W.; Lin, S.; Junbao, D.; Chaoshu, T. Impact of L-arginine on hydrogen sulfide/cystathionine-gamma-lyase pathway in rats with high blood flow-induced pulmonary hypertension (2006), Biochem. Biophys. Res. Commun., 345, 851-857.
[Akahoshi 2006] Akahoshi, N.; Izumi, T.; Ishizaki, Y.; Ishii, I. Differential induction of cystathionine gamma-lyase in the livers and kidneys of mouse dams during gestation and lactation (2006), Biol. Pharm. Bull., 29, 1799-1802.
[Gente 2007] Gente, S.; La Carbona, S.; Gueguen, M. Levels of cystathionine gamma lyase production by Geotrichum candidum in synthetic media and correlation with the presence of sulphur flavours in cheese (2007), Int. J. Food Microbiol., 114, 136-142.
[Pong 2007] Pong, W.W.; Stouracova, R.; Frank, N.; Kraus, J.P.; Eldred, W.D. Comparative localization of cystathionine beta-synthase and cystathionine gamma-lyase in retina: differences between amphibians and mammals (2007), J. Comp. Neurol., 505, 158-165.
[Diwakar 2007] Diwakar, L.; Ravindranath, V. Inhibition of cystathionine-gamma-lyase leads to loss of glutathione and aggravation of mitochondrial dysfunction mediated by excitatory amino acid in the CNS (2007), Neurochem. Int., 50, 418-426.
[Ngo 2008] Ngo, P.T.; Kim, J.K.; Kim, H.; Jung, J.; Ahn, Y.J.; Kim, J.G.; Lee, B.M.; Kang, H.W.; Kang, L.W. Expression, crystallization and preliminary X-ray crystallographic analysis of XometC, a cystathionine gamma-lyase-like protein from Xanthomonas oryzae pv. oryzae (2008), Acta Crystallogr. Sect. F, 64, 750-753.
[Siebert 2008] Siebert, N.; Cantre, D.; Eipel, C.; Vollmar, B. H2S contributes to the hepatic arterial buffer response and mediates vasorelaxation of the hepatic artery via activation of K(ATP) channels (2008), Am. J. Physiol. Gastrointest. Liver Physiol., 295, G1266-G1273.
[Olson 2008] Olson, K.R.; Healy, M.J.; Qin, Z.; Skovgaard, N.; Vulesevic, B.; Duff, D.W.; Whitfield, N.L.; Yang, G.; Wang, R.; Perry, S.F. Hydrogen sulfide as an oxygen sensor in trout gill chemoreceptors (2008), Am. J. Physiol. Regul. Integr. Comp. Physiol., 295, R669-R680.
[Perry 2009] Perry, S.F.; McNeill, B.; Elia, E.; Nagpal, A.; Vulesevic, B. Hydrogen sulfide stimulates catecholamine secretion in rainbow trout (Oncorhynchus mykiss) (2009), Am. J. Physiol. Regul. Integr. Comp. Physiol., 296, R133-R140.
[Wrobel 2008] Wrobel, M.; Lewandowska, I.; Bronowicka-Adamska, P.; Paszewski, A. The level of sulfane sulfur in the fungus Aspergillus nidulans wild type and mutant strains (2008), Amino Acids, 37, 565-571.
[Feng 2009] Feng, X.; Chen, Y.; Zhao, J.; Tang, C.; Jiang, Z.; Geng, B. Hydrogen sulfide from adipose tissue is a novel insulin resistance regulator (2009), Biochem. Biophys. Res. Commun., 380, 153-159.
[Zhu 2008] Zhu, W.; Lin, A.; Banerjee, R. Kinetic properties of polymorphic variants and pathogenic mutants in human cystathionine gamma-lyase (2008), Biochemistry, 47, 6226-6232.
[Bai 2008a] Bai, H.J.; Zhang, Z.M.; Yang, G.E.; Li, B.Z. Bioremediation of cadmium by growing Rhodobacter sphaeroides: kinetic characteristic and mechanism studies (2008), Biores. Technol., 99, 7716-7722.
[Wang 2008] Wang, Y.F.; Mainali, P.; Tang, C.S.; Shi, L.; Zhang, C.Y.; Yan, H.; Liu, X.Q.; DU, J.B. Effects of nitric oxide and hydrogen sulfide on the relaxation of pulmonary arteries in rats (2008), Chin. Med. Sci., 121, 420-423.
[Li 2008a] Li, Y.; Zhao, Q.; Liu, X.L.; Wang, L.Y.; Lu, X.F.; Li, H.F.; Chen, S.F.; Huang, J.F.; Gu, D.F. Relationship between cystathionine gamma-lyase gene polymorphism and essential hypertension in Northern Chinese Han population (2008), Chin. Med. Sci., 121, 716-720.
[Bai 2008b] Bai, H.J.; Zhang, Z.M.; Guo, Y.; Yang, G.E. Biosynthesis of cadmium sulfide nanoparticles by photosynthetic bacteria Rhodopseudomonas palustris (2008), Colloids Surf. B Biointerfaces, 70, 142-146.
[Hiraishi 2008] Hiraishi, H.; Miyake, T.; Ono, B. Transcriptional regulation of Saccharomyces cerevisiae CYS3 encoding cystathionine gamma-lyase (2008), Curr. Genet., 53, 225-234.
[Chen 2009] Chen, Y.H.; Wu, R.; Geng, B.; Qi, Y.F.; Wang, P.P.; Yao, W.Z.; Tang, C.S. Endogenous hydrogen sulfide reduces airway inflammation and remodeling in a rat model of asthma (2009), Cytokine, 45, 117-123.
[Bucci 2008] Bucci, M.; Mirone, V.; Di Lorenzo, A.; Vellecco, V.; Roviezzo, F.; Brancaleone, V.; Ciro, I.; Cirino, G. Hydrogen Sulphide Is Involved in Testosterone Vascular Effect (2008), Eur. Urol., 56, 378-383.
[Monjok 2008] Monjok, E.M.; Kulkarni, K.H.; Kouamou, G.; McKoy, M.; Opere, C.A.; Bongmba, O.N.; Njie, Y.F.; Ohia, S.E. Inhibitory action of hydrogen sulfide on muscarinic receptor-induced contraction of isolated porcine irides (2008), Exp. Eye Res., 87, 612-616.
[Kaneko 2009] Kaneko, Y.; Kimura, T.; Taniguchi, S.; Souma, M.; Kojima, Y.; Kimura, Y.; Kimura, H.; Niki, I. Glucose-induced production of hydrogen sulfide may protect the pancreatic beta-cells from apoptotic cell death by high glucose (2009), FEBS Lett., 583, 377-382.
[Lo 2009] Lo, R.; Turner, M.S.; Barry, D.G.; Sreekumar, R.; Walsh, T.P.; Giffard, P.M. Cystathionine {gamma}-lyase is a component of cystine-mediated oxidative defense in Lactobacillus reuteri BR11 (2009), J. Bacteriol., 191, 1827-1837.
[Sun 2009] Sun, Q.; Collins, R.; Huang, S.; Holmberg-Schiavone, L.; Anand, G.S.; Tan, C.H.; van-den-Berg, S.; Deng, L.W.; Moore, P.K.; Karlberg, T.; Sivaraman, J. Structural basis for the inhibition mechanism of human cystathionine {gamma}-lyase, an enzyme responsible for the production of H2S (2009), J. Biol. Chem., 284, 3076-3085.
[Linden 2008] Linden, D.R.; Sha, L.; Mazzone, A.; Stoltz, G.J.; Bernard, C.E.; Furne, J.K.; Levitt, M.D.; Farrugia, G.; Szurszewski, J.H. Production of the gaseous signal molecule hydrogen sulfide in mouse tissues (2008), J. Neurochem., 106, 1577-1585.
[Webb 2008] Webb, G.D.; Lim, L.H.; Oh, V.M.; Yeo, S.B.; Cheong, Y.P.; Ali, M.Y.; El Oakley, R.; Lee, C.N.; Wong, P.S.; Caleb, M.G.; Salto-Tellez, M.; Bhatia, M.; Chan, E.S.; Taylor, E.A.; Moore, P.K. Contractile and vasorelaxant effects of hydrogen sulfide and its biosynthesis in the human internal mammary artery (2008), J. Pharmacol. Exp. Ther., 324, 876-882.
[Tripatara 2008] Tripatara, P.; Patel, N.S.; Collino, M.; Gallicchio, M.; Kieswich, J.; Castiglia, S.; Benetti, E.; Stewart, K.N.; Brown, P.A.; Yaqoob, M.M.; Fantozzi, R.; Thiemermann, C. Generation of endogenous hydrogen sulfide by cystathionine gamma-lyase limits renal ischemia/reperfusion injury and dysfunction (2008), Lab. Invest., 88, 1038-1048.
[Wu 2009] Wu, L.; Yang, W.; Jia, X.; Yang, G.; Duridanova, D.; Cao, K.; Wang, R. Pancreatic islet overproduction of H2S and suppressed insulin release in Zucker diabetic rats (2009), Lab. Invest., 89, 59-67.
[Kulkarni 2009] Kulkarni, K.H.; Monjok, E.M.; Zeyssig, R.; Kouamou, G.; Bongmba, O.N.; Opere, C.A.; Njie, Y.F.; Ohia, S.E. Effect of hydrogen sulfide on sympathetic neurotransmission and catecholamine levels in isolated porcine iris-ciliary body (2009), Neurochem. Res., 34, 400-406.
[Lee 2008] Lee, A.T.; Shah, J.J.; Li, L.; Cheng, Y.; Moore, P.K.; Khanna, S. A nociceptive-intensity-dependent role for hydrogen sulphide in the formalin model of persistent inflammatory pain (2008), Neuroscience, 152, 89-96.
[Tamizhselvi 2008] Tamizhselvi, R.; Moore, P.K.; Bhatia, M. Inhibition of hydrogen sulfide synthesis attenuates chemokine production and protects mice against acute pancreatitis and associated lung injury (2008), Pancreas, 36, e24-e31.
[Patel 2009] Patel, P.; Vatish, M.; Heptinstall, J.; Wang, R.; Carson, R.J. The endogenous production of hydrogen sulphide in intrauterine tissues (2009), Reprod. Biol. Endocrinol., 7, 10.
[Yang 2008] Yang, G.; Wu, L.; Jiang, B.; Yang, W.; Qi, J.; Cao, K.; Meng, Q.; Mustafa, A.K.; Mu, W.; Zhang, S.; Snyder, S.H.; Wang, R. H2S as a physiologic vasorelaxant: hypertension in mice with deletion of cystathionine gamma-lyase (2008), Science, 322, 587-590.
[Xu 2008] Xu, M.; Wu, Y.M.; Li, Q.; Wang, X.; He, R.R. Electrophysiological effects of hydrogen sulfide on pacemaker cells in sinoatrial nodes of rabbits (2008), Sheng Li Xue Bao, 60, 175-180.
[Li 2008b] Li, L.; Whiteman, M.; Moore, P.K. Dexamethasone inhibits lipopolysacharide-induced hydrogen sulfide biosynthesis in intact cells and in an animal model of endotoxic shock (2008), J. Cell. Mol. Med., 13, 2684-2692.
[Cao 2010] Cao, Q.; Zhang, L.; Yang, G.; Xu, C.; Wang, R. Butyrate-stimulated H2S production in colon cancer cells (2010), Antioxid. Redox Signal., 12, 1101-1109.
[Farsi 2009] Farsi, A.; Lodha, P.H.; Skanes, J.E.; Los, H.; Kalidindi, N.; Aitken, S.M. Interconversion of a pair of active-site residues in Escherichia coli cystathionine gamma-synthase, E. coli cystathionine beta-lyase, and Saccharomyces cerevisiae cystathionine gamma-lyase and development of tools for the investigation of their mechanisms (2009), Biochem. Cell Biol., 87, 445-457.
[Chang 2010] Chang, T.; Untereiner, A.; Liu, J.; Wu L. Interaction of methylglyoxal and hydrogen sulfide in rat vascular smooth muscle cells (2010), Antioxid. Redox Signal., 12, 1093-1100.
[Li 2010] Li, Q.; Sun. B.; Wang, X.; Jin, Z.; Zhou, Y.; Dong, L.; Jiang, L.H.; Rong, W. A crucial role for hydrogen sulfide in oxygen sensing via modulating large conductance calcium-activated potassium channels (2010), Antioxid. Redox Signal., 12, 1179-1189.
[Bauer 2010] Bauer, C.C.; Boyle, J.P.; Porter, K.E., Peers, C. Modulation of Ca2+ signalling in human vascular endothelial cells by hydrogen sulfide (2010), Atherosclerosis, 209, 374-380.
[Mancardi 2009] Mancardi, D.; Penna, C.; Merlino, A.; Del Soldato, P.; Wink, D.A.; Pagliaro, P. Physiological and pharmacological features of the novel gasotransmitter: hydrogen sulfide (2009), Biochim. Biophys. Acta, 87, 864-872.
[Zhu 2010] Zhu, X.Y.; Liu, S.J.; Liu, Y.J.; Wang, S.; Ni, X. Glucocorticoids suppress cystathionine gamma-lyase expression and H2S production in lipopolysaccharide-treated macrophages (2010), Cell. Mol. Life Sci., 67, 1119-1132.
[Zhong 2009] Zhong, G.Z.; Yang, X.C.; Jia, L.P.; Chen, F.R.; Cui, M.. Inhibition of the cystathionine-gamma-lyase/hydrogen sulfide pathway in rat vascular smooth muscle cells by cobalt-60 gamma radiation (2009), Chin. Med. J., 122, 326-330.
[Ohia 2010] Ohia, S.E.; Opere, C.A.; Monjok, E.M.; Kouamou, G.; Leday, A.M.; Njie-Mbye, Y.F. Role of hydrogen sulfide production in inhibitory action of L-cysteine on isolated porcine irides (2010), Curr. Eye Res., 35, 402-407.
[Martin 2010] Martin, G.R.; McKnight, G.W.; Dicay, M.S.; Coffin, C.S.; Ferraz, J.G.; Wallace, J.L. Hydrogen sulphide synthesis in the rat and mouse gastrointestinal tract (2010), Dig. Liver Dis., 42, 103-109.
[Tripatara 2009] Tripatara, P.; Patel, N.S.; Brancaleone, V.; Renshaw, D.; Rocha, J.; Sepodes, B.; Mota-Filipe, H.; Perretti, M.; Thiemermann, C. Characterisation of cystathionine gamma-lyase/hydrogen sulphide pathway in ischaemia/reperfusion injury of the mouse kidney: an in vivo study (2009), Eur. J. Pharmacol., 606, 205-209.
[Li 2009] Li, X.; Jin, H.; Bin, G.; Wang, L.; Tang, C.; Du, J. Endogenous hydrogen sulfide regulates pulmonary artery collagen remodeling in rats with high pulmonary blood flow (2009), Exp. Biol. Med., 234, 504-512.
[Irmler 2009] Irmler, S.; Schäfer, H.; Beisert, B.; Rauhut, D.; Berthoud, H. Identification and characterization of a strain-dependent cystathionine beta/gamma-lyase in Lactobacillus casei potentially involved in cysteine biosynthesis (2009), FEMS Microbiol. Lett., 295, 67-76.
[Nishimura 2009] Nishimura, S.; Fukushima, O.; Ishikura, H.; Takahashi, T.; Matsunami, M.; Tsujiuchi, T.; Sekiguchi, F.; Naruse, M.; Kamanaka, Y.; Kawabata, A. Hydrogen sulfide as a novel mediator for pancreatic pain in rodents (2009), Gut, 58, 762-770.
[Chiku 2009] Chiku, T.; Padovani, D.; Zhu, W.; Singh, S.; Vitvitsky, V.; Banerjee, R. H2S biogenesis by human cystathionine gamma-lyase leads to the novel sulfur metabolites lanthionine and homolanthionine and is responsive to the grade of hyperhomocysteinemia (2009), J. Biol. Chem., 284, 11601-11612.
[Singh 2009] Singh, S.; Padovani, D.; Leslie, R.A.; Chiku, T.; Banerjee, R. Relative contributions of cystathionine beta-synthase and gamma-cystathionase to H2S biogenesis via alternative trans-sulfuration reactions (2009), J. Biol. Chem., 284, 22457-22466.
[Elsey 2010] Elsey, D.J.; Fowkes, R.C.; Baxter, G.F. L-cysteine stimulates hydrogen sulfide synthesis in myocardium associated with attenuation of ischemia-reperfusion injury (2010), J. Cardiovasc. Pharmacol. Ther., 15, 53-59.
[Wang 2009] Wang, Q., Liu, H.R., Mu, Q., Rose, P., Zhu, Y.Z. S-propargyl-cysteine protects both adult rat hearts and neonatal cardiomyocytes from ischemia/hypoxia injury: the contribution of the hydrogen sulfide-mediated pathway (2009), J. Cardiovasc. Pharmacol., 54, 139-146.
[Stipanuk 2010] Stipanuk, M.H.; Ueki, I. Dealing with methionine/homocysteine sulfur: cysteine metabolism to taurine and inorganic sulfur (2010), J. Inherit. Metab. Dis., 34, 17-32.
[Huang 2009] Huang, S.; Chua, J.H.; Yew, W.S.; Sivaraman, J.; Moore, P.K.; Tan, C.H.; Deng, L.W. Site-directed mutagenesis on human cystathionine-gamma-lyase reveals insights into the modulation of H2S production (2009), J. Mol. Biol., 396, 708-718.
[Gadalla 2010] Gadalla, M.M.; Snyder, S.H. Hydrogen sulfide as a gasotransmitter (2010), J. Neurochem., 113, 14-26.
[Xia 2009] Xia, M.; Chen, L.; Muh, R.W.; Li, P.L.; Li, N. Production and actions of hydrogen sulfide, a novel gaseous bioactive substance, in the kidneys (2009), J. Pharmacol. Exp. Ther., 329, 1056-1062.
[Srilatha 2009] Srilatha, B.; Hu, L.; Adaikan, G.P.; Moore, P.K. Initial characterization of hydrogen sulfide effects in female sexual function (2009), J. Sex Med., 6, 1875-1884.
[Kang 2009] Kang, K.; Zhao, M.; Jiang, H.; Tan, G.; Pan, S.; Sun, X. Role of hydrogen sulfide in hepatic ischemia-reperfusion-induced injury in rats (2009), Liver Transpl., 15, 1306-1314.
[Lee 2009a] Lee, S.M.; Hwang, B.J.; Kim, Y.; Lee, H.S. The cmaR gene of Corynebacterium ammoniagenes performs a novel regulatory role in the metabolism of sulfur-containing amino acids (2009), Microbiology, 155, 1878-1889.
[Kraus 2009] Kraus, J.P.; Hasek, J.; Kozich, V.; Collard, R.; Venezia, S.; Janosíková, B.; Wang, J.; Stabler, S.P.; Allen, R.; Jakobs, C.; Finn, C.T.; Chien, Y.H.; Hwu, W.L.; Hegele, R.A.; Mudd, S.H. Cystathionine gamma-lyase: Clinical, metabolic, genetic, and structural studies (2009), Mol. Genet. Metab., 97, 250-259.
[Perna 2009] Perna, A.F.; Luciano, M.G.; Ingrosso, D.; Pulzella, P.; Sepe, I.; Lanza, D.; Violetti, E.; Capasso, R.; Lombardi, C.; De Santo, N.G. Hydrogen sulphide-generating pathways in haemodialysis patients: a study on relevant metabolites and transcriptional regulation of genes encoding for key enzymes (2009), Nephrol. Dial. Transplant., 24, 3756-3763.
[Lee 2009b] Lee, M.; Schwab, C.; Yu, S.; McGeer, E.; McGeer, P.L. Astrocytes produce the antiinflammatory and neuroprotective agent hydrogen sulfide (2009), Neurobiol. Aging, 30, 1523-1534.
[Tyagi 2010] Tyagi, N.; Givvimani, S.; Qipshidze, N.; Kundu, S.; Kapoor, S.; Vacek, J.C.; Tyagi, S.C. Hydrogen sulfide mitigates matrix metalloproteinase-9 activity and neurovascular permeability in hyperhomocysteinemic mice (2010), Neurochem. Int., 56, 301-307.
[Kandil 2010] Kandil, S., Brennan, L., McBean, G.J. Glutathione depletion causes a JNK and p38MAPK-mediated increase in expression of cystathionine-gamma-lyase and upregulation of the transsulfuration pathway in C6 glioma cells (2010), Neurochem. Int., 56, 611-619.
[Opere 2009] Opere, C.A.; Monjok, E.M.; Kulkarni, K.H.; Njie, Y.F.; Ohia, S.E. Regulation of [3H] D-aspartate release from mammalian isolated retinae by hydrogen sulfide (2009), Neurochem. Res., 34, 1962-1968.
[Fang 2009] Fang, L.P.; Lin, Q.; Tang, C.S.; Liu, X.M. Hydrogen sulfide attenuates epithelial-mesenchymal transition of human alveolar epithelial cells (2009), Pharmacol. Res., 61, 298-305.
[Alvarez 2009] Alvarez, C.; Calo, L.; Romero, L.C.; Garcํa, I.; Gotor, C. An O-acetylserine(thiol)lyase homolog with L-cysteine desulfhydrase activity regulates cysteine homeostasis in Arabidopsis (2009), Plant Physiol., 152, 656-669.
[d’Emmanuele di Villa Bianca 2009] d’Emmanuele di Villa Bianca, R.; Sorrentino, R.; Maffia, P.; Mirone, V.; Imbimbo, C.; Fusco, F.; De Palma, R.; Ignarro, L.J.; Cirino, G. Hydrogen sulfide as a mediator of human corpus cavernosum smooth-muscle relaxation (2009), Proc. Natl. Acad. Sci. USA, 106, 4513-4518.
[Taniguchi 2009] Taniguchi, E.; Matsunami, M.; Kimura, T.; Yonezawa, D.; Ishiki, T.; Sekiguchi, F.; Nishikawa, H.,; Maeda, Y.; Ishikura, H.; Kawabata, A. Rhodanese, but not cystathionine-gamma-lyase, is associated with dextran sulfate sodium-evoked colitis in mice: a sign of impaired colonic sulfide detoxification? (2009), Toxicology, 264, 96-103.
[Jin 2011] Jin, Z.; Shen, J.; Qiao, Z.; Yang, G.; Wang, R.; Pei, Y. Hydrogen sulfide improves drought resistance in Arabidopsis thaliana (2011), Biochem. Biophys. Res. Commun., 414, 481-486.
[Lee 2014] Lee, Z.W.; Low, Y.L.; Huang, S.; Wang, T.; Deng, L.W. The cystathionine beta-lyase/hydrogen sulfide system maintains cellular glutathione status (2014), Biochem. J., 460, 425-435.
[Hopwood 2014] Hopwood, E.M.; Ahmed, D.; Aitken, S.M. A role for glutamate-333 of Saccharomyces cerevisiae cystathionine gamma-lyase as a determinant of specificity (2014), Biochim. Biophys. Acta, 1844, 465-472.
[Reveal 2012] Reveal, B.S.; Paietta, J.V. Analysis of the sulfur-regulated control of the cystathionine gamma-lyase gene of Neurospora crassa (2012), BMC Res. Notes, 5, 339.
[Asimakopoulou 2013] Asimakopoulou, A.; Panopoulos, P.; Chasapis, C.T.; Coletta, C.; Zhou, Z.; Cirino, G.; Giannis, A.; Szabo, C.; Spyroulias, G.A.; Papapetropoulos, A. Selectivity of commonly used pharmacological inhibitors for cystathionine beta synthase (CBS) and cystathionine gamma lyase (CSE) (2013), Br. J. Pharmacol., 169, 922-932.
[Manna 2014] Manna, P.; Gungor, N.; McVie, R.; Jain, S.K. Decreased cystathionine-gamma-lyase (CSE) activity in livers of type 1 diabetic rats and peripheral blood mononuclear cells (PBMC) of type 1 diabetic patients (2014), J. Biol. Chem., 289, 11767-11778.
[Giordana 2014] Giordana, L.; Mantilla, B.S.; Santana, M.; Silber, A.M.; Nowicki, C. Cystathionine gamma-lyase, an enzyme related to the reverse transsulfuration pathway, is functional in Leishmania spp. (2014), J. Eukaryot. Microbiol., 61, 204-213.
[Chernyshev 2014] Chernyshev, A.; Kotsyuba, E. Cystathionine beta-synthase and cystathionine gamma-lyase in tissues of the nemertean Cerebratulus marginatus Renier, 1804 (nemertea) (2014), Russ. J. Mar. Biol., 40, 53-58.
[Leucker 2017] Leucker, T.M.; Nomura, Y.; Kim, J.H.; Bhatta, A.; Wang, V.; Wecker, A.; Jandu, S.; Santhanam, L.; Berkowitz, D.; Romer, L.; Pandey, D. Cystathionine gamma-lyase protects vascular endothelium a role for inhibition of histone deacetylase 6 (2017), Am. J. Physiol. Heart Circ. Physiol., 312, H711-H720 .
[El-Sayed 2015a] El-Sayed, A.S.; Abdel-Azeim, S.; Ibrahim, H.M.; Yassin, M.A.; Abdel-Ghany, S.E.; Esener, S.; Ali, G.S. Biochemical stability and molecular dynamic characterization of Aspergillus fumigatus cystathionine gamma-lyase in response to various reaction effectors (2015), Enzyme Microb. Technol., 81, 31-46 .
[Maresi 2018] Maresi, E.; Janson, G.; Fruncillo, S.; Paiardini, A.; Vallone, R.; Dominici, P.; Astegno, A. Functional characterization and structure-guided mutational analysis of the transsulfuration enzyme cystathionine gamma-lyase from Toxoplasma gondii (2018), Int. J. Mol. Sci., 19, 2111 .
[Araki 2023] Araki, S.; Takata, T.; Ono, K.; Sawa, T.; Kasamatsu, S.; Ihara, H.; Kumagai, Y.; Akaike, T.; Watanabe, Y.; Tsuchiya, Y. Cystathionine gamma-lyase self-inactivates by polysulfidation during cystine metabolism (2023), Int. J. Mol. Sci., 24, 9982.
[Yao 2022] Yao, S.; Wei, C.; Lin, H.; Zhang, P.; Liu, Y.; Deng, Y.; Huang, Q.; Xie, B. Cystathionine gamma-lyase regulate psilocybin biosynthesis in Gymnopilus dilepis mushroom via amino acid metabolism pathways (2022), J. Fungi (Basel), 8, 870.